Caption: M-MDSCs differentiate into PMN-MDSCs in tumor-bearing hosts. Soluble mediators produced in the tumor microenvironment promote the aberrant differentiation of MDSCs. Dashed lines indicate the normal developmental pathway of immature myeloid precursor cells, which differentiate into DCs, monocytes-macrophages and granulocytes (basophils, eosinophils and neutrophils) in non-tumor-bearing hosts. Solid lines indicate the aberrant pathways of myeloid cell development in tumor-bearing hosts. New data (thick red line) suggest that a large proportion of PMN-MDSCs emerge from the M-MDSC pool. HSC, hematopoietic stem cell; TAM, tumor-associated macrophage.
Paper: Myeloid-cell differentiation redefined in cancer. Thomas A Wynn. Nat Immunol. 2013 Mar;14(3):197-199. PMC3806344, F1
Pathway figure: M-MDSCs differentiate into PMN-MDSCs in tumor-bearing hosts
